Curated chemical-gene interactions, Comparative Toxicogenomics Database
Organism: Homo sapiens

The compound results in decreased activity of protein:
- CYP2C19 (PMID 15155557)

Interactions in context:
- the compound inhibits the reaction [CYP2C19 protein results in increased oxidation of 2-oxo-clopidogrel] (PMID 19812348)
- the compound inhibits the reaction [CYP2C19 protein results in increased oxidation of Clopidogrel] (PMID 19812348)

Effects on cell and tissue processes:
- the compound results in decreased xenobiotic metabolic process, in Sf9 Cells (PMID 33253783)
- [the compound results in decreased xenobiotic metabolic process] which results in decreased metabolism of sudoxicam, in Sf9 Cells (PMID 33253783)
- [[the compound results in decreased xenobiotic metabolic process] which results in decreased metabolism of sudoxicam] which results in decreased chemical synthesis of Glyoxal, in Sf9 Cells (PMID 33253783)

Compound: N-3-benzylnirvanol (MeSH C454675)
